Caption: The proposed pathway of DEHP degradation by LMB-7 based on the presumed metabolites. 2-EH, 2-Ethylhexanol; PA, phthalic acid; TCA, tricarboxylic acid cycle.
Paper: Efficient biodegradation of di-(2-ethylhexyl) phthalate by a novel strain Nocardia asteroides LMB-7 isolated from electronic waste soil. Tian-Tian Chang, et al. Sci Rep. 2022;12:15262. PMC9464244, F4
Pathway figure: Efficient biodegradation of di-(2-ethylhexyl) phthalate by a novel strain Nocardia asteroides LMB-7 isolated from electronic waste soil
